MFAP1: innate immunity interactions
Curated in InnateDB. Organism: Homo sapiens.

- AES interacts with MFAP1 (physical association). two hybrid, PMID 25416956
- MFAP1 interacts with E2F1 (physical association; MFAP1 dna). chromatin immunoprecipitation assay, epithelial cell, breast adenocarcinoma cell line, PMID 24290378
- SUZ12 interacts with MFAP1 (physical association). anti bait coimmunoprecipitation, epithelial cell, prostate gland, PMID 24457600; affinity chromatography technology, PMID 24457600